# Potassium-transporting ATPase subunit beta (gene ATP4B, UniProt P51164, HMDBP01444, locus 13q34); also called Gastric H(+)/K(+) ATPase subunit beta, Proton pump beta chain

Organism: Homo sapiens
Type: enzyme
Location: Membrane; Single-pass type II membrane protein
General function: Involved in sodium:potassium-exchanging ATPase activity
Domains: Na_K-ATPase (PF00287)

## Pathways
Betazole Action Pathway (SMP00736); Cimetidine Action Pathway (SMP00232); Esomeprazole Action Pathway (SMP00225); Esomeprazole Metabolism Pathway (SMP00612); Famotidine Action Pathway (SMP00231); Gastric Acid Production (SMP00589); Lafutidine H2-Antihistamine Action (SMP51038); Lansoprazole Action Pathway (SMP00227); Lansoprazole Metabolism Pathway (SMP00614); Metiamide Action Pathway (SMP00735); Nizatidine Action Pathway (SMP00233); Omeprazole Action Pathway (SMP00226); Omeprazole Metabolism Pathway (SMP00613); Pantoprazole Action Pathway (SMP00228); Pantoprazole Metabolism Pathway (SMP00615); Pirenzepine Action Pathway (SMP00246); Rabeprazole Action Pathway (SMP00229); Rabeprazole Metabolism Pathway (SMP00616); Ranitidine Action Pathway (SMP00230); Roxatidine acetate Action Pathway (SMP00734)

## Associated metabolites
Rabeprazole; Adenosine triphosphate; Potassium; ADP; Phosphate; Water

## Gene Ontology
Component: membrane; cell part
Function: transporter activity; monovalent inorganic cation transmembrane transporter activity; inorganic cation transmembrane transporter activity; cation transmembrane transporter activity; ion transmembrane transporter activity; substrate-specific transmembrane transporter activity; transmembrane transporter activity; potassium ion transmembrane transporter activity; potassium-transporting atpase activity; sodium:potassium-exchanging atpase activity
Process: sodium ion transport; monovalent inorganic cation transport; potassium ion transport; atp biosynthetic process; metabolic process; nitrogen compound metabolic process; cellular nitrogen compound metabolic process; nucleobase, nucleoside, nucleotide and nucleic acid metabolic process; nucleobase, nucleoside and nucleotide metabolic process; nucleoside phosphate metabolic process; nucleotide metabolic process; purine nucleotide metabolic process; purine nucleotide biosynthetic process; purine nucleoside triphosphate biosynthetic process; purine ribonucleoside triphosphate biosynthetic process; establishment of localization; transport; ion transport; cation transport

## References
PMID 15489334, PMID 15057823, PMID 1656976, PMID 9315713